Relations of Homo sapiens OR7E87P in Comparative Toxicogenomics Database, through Pathway Commons

OR7E87P is affected by cadmium atom [PMID 24376830].